Pathway: L-fucose degradation
Organism: Escherichia coli O6:K15:H31 (strain 536 / UPEC)

Class: Carbohydrate degradation

Sub-pathway: L-lactaldehyde and glycerone phosphate from L-fucose
Step 1 of 3: L-fucose isomerase, gene fucI (ECP_2785), UniProt Q0TE57, EC 5.3.1.25
  L-fucose = L-fuculose [RHEA:17233]
  Cofactors: Mn(2+)
  Location: Cytoplasm
  Evidence for the pathway: by sequence model
